Metabolism

Organism: Homo sapiens
Source: Reactome R-HSA-1430728; GO: metabolic process (GO:0008152)

Metabolic processes in human cells generate energy through the oxidation of molecules consumed in the diet and mediate the synthesis of diverse essential molecules not taken in the diet as well as the inactivation and elimination of toxic ones generated endogenously or present in the extracellular environment. The processes of energy metabolism can be classified into two groups according to whether they involve carbohydrate-derived or lipid-derived molecules, and within each group it is useful to distinguish processes that mediate the breakdown and oxidation of these molecules to yield energy from ones that mediate their synthesis and storage as internal energy reserves. Synthetic reactions are conveniently grouped by the chemical nature of the end products, such as nucleotides, amino acids and related molecules, and porphyrins. Detoxification reactions (biological oxidations) are likewise conveniently classified by the chemical nature of the toxin.
At the same time, all of these processes are tightly integrated. Intermediates in reactions of energy generation are starting materials for biosyntheses of amino acids and other compounds, broad-specificity oxidoreductase enzymes can be involved in both detoxification reactions and biosyntheses, and hormone-mediated signaling processes function to coordinate the operation of energy-generating and energy-storing reactions and to couple these to other biosynthetic processes.

Contains the pathways:
- Pyrophosphate hydrolysis
- Amino acid and derivative metabolism
- Aerobic respiration and respiratory electron transport
- Biological oxidations
- Carbohydrate metabolism
- Metabolism of vitamins and cofactors
- Metabolism of nitric oxide: NOS3 activation and regulation
- Nucleotide metabolism
- Cytosolic iron-sulfur cluster assembly
- Mitochondrial iron-sulfur cluster biogenesis
- Inositol phosphate metabolism
- Porphyrin metabolism
- Integration of energy metabolism
- Metabolism of lipids
- Reversible hydration of carbon dioxide

Members (sub-pathways included) (2205): 1133, 1135, 7386, 7387, 7638, 9724, A4GALT, AAAS, AACS, AADAC, AADAT, AANAT, AASDHPPT, AASS, ABCA1, ABCB11, ABCB4, ABCB7, ABCC1, ABCC2, ABCC3, ABCC5, ABCC8, ABCD1, ABCD4, ABCG2, ABHD10, ABHD14B, ABHD3, ABHD4, ABHD5, ABO, ACAA1, ACAA2, ACACA, ACACB, ACAD10, ACAD11, ACAD8, ACAD9, ACADL, ACADM, ACADS, ACADSB, ACADVL, ACAN, ACAT1, ACAT2, ACBD4, ACBD5, ACBD6, ACBD7, ACER1, ACER2, ACER3, ACHE, ACLY, ACMSD, ACO1, ACO2, ACOT1, ACOT11, ACOT12, ACOT13, ACOT2, ACOT4, ACOT7, ACOT7L, ACOT8, ACOT9, ACOX1, ACOX2, ACOX3, ACOXL, ACP5, ACP6, ACSBG1, ACSBG2, ACSF2, ACSF3, ACSL1, ACSL3, ACSL4, ACSL5, ACSL6, ACSM1, ACSM2A, ACSM2B, ACSM3, ACSM4, ACSM5, ACSM6, ACSS1, ACSS2, ACSS3, ACY1, ACY3, ADA, ADCY1, ADCY2, ADCY3, ADCY4, ADCY5, ADCY6, ADCY7, ADCY8, ADCY9, ADH1A, ADH1B, ADH1C, ADH4, ADH5, ADH6, ADH7, ADHFE1, ADI1, ADIPOQ, ADIPOR1, ADIPOR2, ADK, ADO, ADPGK, ADPRM, ADRA2A, ADRA2C, ADRM1, ADSL, ADSS1, ADSS2, AFMID, AGK, AGL, AGMAT, AGMO, AGPAT1, AGPAT2, AGPAT3, AGPAT4, AGPAT5, AGPS, AGRN, AGT, AGXT, AGXT2, AHCY, AHCYL1, AHR, AHRR, AIMP1, AIMP2, AIP, AK1, AK2, AK4, AK5, AK6, AK7, AK8, AK9, AKAP5, AKR1A1, AKR1B1, AKR1B10, AKR1B15, AKR1C1, AKR1C2, AKR1C3, AKR1C4, AKR1D1, AKR1E2, AKR7A2, AKR7A3, AKR7L, AKT1, ALAD, ALAS1, ALAS2, ALB, ALDH18A1, ALDH1A1, ALDH1B1, ALDH1L1, ALDH1L2, ALDH2, ALDH3A1, ALDH3A2, ALDH3B1, ALDH3B2, ALDH4A1, ALDH6A1, ALDH7A1, ALDH9A1, ALDOA, ALDOB, ALDOC, ALOX12, ALOX12B, ALOX15, ALOX15B, ALOX5, ALOX5AP, ALOXE3, ALPI, AMACR, AMD1, AMDHD1, AMN, AMPD1, AMPD2, AMPD3, AMT, ANGPTL4, ANKRD1, AOC1, AOC2, AOC3, AOX1, APIP, APOA1, APOA2, APOA4, APOA5, APOB, APOC2, APOC3, APOE, APOM, APRT, ARF1, ARF3, ARG1, ARG2, ARMC8, ARNT, ARNT2, ARSA, ARSB, ARSD, ARSF, ARSG, ARSH, ARSI, ARSJ, ARSK, ARSL, ARV1, AS3MT, ASAH1, ASAH2, ASL, ASMT, ASNS, ASPA, ASPG, ASPNAT, ASRGL1, ASS1, ATIC, ATP5F1A, ATP5F1B, ATP5F1C, ATP5F1D, ATP5F1E, ATP5MC1, ATP5MC2, ATP5MC3, ATP5ME, ATP5MF, ATP5MG, ATP5MJ, ATP5MK, ATP5PB, ATP5PD, ATP5PF, ATP5PO, ATP6, ATP8, AUH, AWAT1, AWAT2, AZIN1, AZIN2, B3GALNT1, B3GALT1, B3GALT2, B3GALT4, B3GALT5, B3GALT6, B3GAT1, B3GAT2, B3GAT3, B3GNT2, B3GNT3, B3GNT4, B3GNT5, B3GNT7, B4GALNT1, B4GALNT2, B4GALT1, B4GALT2, B4GALT3, B4GALT4, B4GALT5, B4GALT6, B4GALT7, B4GAT1, BAAT, BBOX1, BCAN, BCAT1, BCAT2, BCHE, BCKDHA, BCKDHB, BCKDK, BCO1, BCO2, BCS1L, BDH1, BDH2, BGN, BHMT, BHMT2, BLVRA, BLVRB, BMAL1, BMX, BPGM, BPHL, BPNT1, BPNT2, BRIP1, BST1, BTD, CA1, CA12, CA13, CA14, CA2, CA3, CA4, CA5A, CA5B, CA6, CA7, CA9, CACNA1A, CACNA1C, CACNA1D, CACNA1E, CACNA2D2, CACNB2, CACNB3, CAD, CALM1, CARM1, CARNMT1, CARNS1, CAV1, CBLIF, CBR1, CBR3, CBR4, CBS, CCNC, CD320, CD36, CD38, CD44, CDA, CDIPT, CDK19, CDK8, CDO1, CDS1, CDS2, CEMIP, CEPT1, CERK, CERS1, CERS2, CERS3, CERS4, CERS5, CERS6, CERT1, CES1, CES2, CES3, CGA, CH25H, CHAC1, CHAC2, CHAT, CHD9, CHDH, CHKA, CHKB, CHP1, CHPF, CHPF2, CHPT1, CHRM3, CHST1, CHST11, CHST12, CHST13, CHST14, CHST15, CHST2, CHST3, CHST5, CHST6, CHST7, CHST9, CHSY1, CHSY3, CIAO1, CIAO2B, CIAO3, CIAPIN1, CIDEA, CIDEC, CKB, CKM, CKMT1A, CKMT2, CLOCK, CLPS, CMBL, CMC1, CMPK1, CNDP2, COA1, COA3, COA5, COASY, COMT, COQ10A, COQ10B, COQ2, COQ3, COQ4, COQ5, COQ6, COQ7, COQ8A, COQ8B, COQ9, COX1, COX10, COX11, COX14, COX15, COX16, COX17, COX18, COX19, COX2, COX20, COX3, COX4I1, COX4I2, COX5A, COX5B, COX6A1, COX6A2, COX6B1, COX6B2, COX6C, COX7A1, COX7A2, COX7A2L, COX7B, COX7C, COX8A, COX8C, COXFA4, CPNE1, CPNE3, CPNE6, CPNE7, CPOX, CPS1, CPT1A, CPT1B, CPT2, CRAT, CREBBP, CRLS1, CROT, CRYL1, CRYM, CS, CSAD, CSGALNACT1, CSGALNACT2, CSKMT, CSNK1G2, CSNK2A1, CSNK2A2, CSNK2B, CSPG4, CSPG5, CTH, CTPS1, CTPS2, CTRB1, CTRB2, CTSA, CTSL, CUBN, CYB5A, CYB5B, CYB5R3, CYC1, CYCS, CYGB, CYP11A1, CYP11B1, CYP11B2, CYP17A1, CYP19A1, CYP1A1, CYP1A2, CYP1B1, CYP21A2, CYP24A1, CYP26A1, CYP26B1, CYP26C1, CYP27A1, CYP27B1, CYP2A13, CYP2A6, CYP2A7, CYP2B6, CYP2C18, CYP2C19, CYP2C8, CYP2C9, CYP2D6, CYP2E1, CYP2F1, CYP2J2, CYP2R1, CYP2S1, CYP2U1, CYP2W1, CYP39A1, CYP3A4, CYP3A43, CYP3A5, CYP3A7, CYP46A1, CYP4A11, CYP4A22, CYP4B1, CYP4F11, CYP4F12, CYP4F2, CYP4F22, CYP4F3, CYP4F8, CYP4V2, CYP51A1, CYP7A1, CYP7B1, CYP8B1, CYTB, D2HGDH, DAO, DARS1, DBH, DBI, DBT, DCAKD, DCK, DCN, DCT, DCTD, DCTPP1, DCXR, DDAH1, DDC, DDHD1, DDHD2, DDO, DECR1, DECR2, DEGS1, DEGS2, DERA, DGAT1, DGAT2, DGAT2L6, DGUOK, DHCR24, DHCR7, DHFR, DHFR2, DHODH, DHRS7B, DHTKD1, DIO1, DIO2, DIO3, DLAT, DLD, DLST, DMAC1, DMAC2, DMAC2L, DMGDH, DNM2, DNPH1, DPEP1, DPEP2, DPYD, DPYS, DSE, DSEL, DTYMK, DUOX1, DUOX2, DUOXA1, DUOXA2, DUT, EBP, ECHS1, ECI1, ECI2, ECSIT, EEF1E1, EEFSEC, EHHADH, ELOVL1, ELOVL2, ELOVL3, ELOVL4, ELOVL5, ELOVL6, ELOVL7, ENO1, ENO2, ENO3, ENO4, ENOPH1, ENPP1, ENPP2, ENPP3, ENPP6, ENPP7, ENTPD1, ENTPD2, ENTPD3, ENTPD4, ENTPD5, ENTPD6, ENTPD7, ENTPD8, EP300, EPHX1, EPHX2, EPM2A, EPRS1, ERCC2, ESD, ESRRA, ETFA, ETFB, ETFDH, ETHE1, ETNK1, ETNK2, ETNPPL, EXT1, EXT2, EXTL2, EXTL3, FA2H, FAAH, FAAH2, FABP1, FABP12, FABP2, FABP3, FABP4, FABP5, FABP6, FABP7, FABP9, FADS1, FADS2, FAH, FAHD1, FAM120B, FAM20B, FAR1, FAR2, FASN, FAU, FBP1, FBP2, FDFT1, FDPS, FDX1, FDX2, FDXR, FECH, FFAR1, FH, FHL2, FIG4, FITM1, FITM2, FLAD1, FLVCR1, FMO1, FMO2, FMO3, FMOD, FOLH1, FOLH1B, FOLR2, FOXRED1, FPGS, FTCD, FUT1, FUT2, FUT3, FUT4, FUT5, FUT6, FUT7, FUT9, FXN, G0S2, G6PC1, G6PC2, G6PC3, G6PD, GAA, GADL1, GAL3ST1, GALC, GALE, GALK1, GALM, GALNS, GALT, GAMT, GAPDH, GAPDHS, GART, GATM, GBA1, GBA2, GBA3, GBE1, GC, GCDH, GCG, GCGR, GCH1, GCHFR, GCK, GCKR, GCLC, GCLM, GCSH, GDA, GDE1, GDPD1, GDPD3, GDPD5, GGCT, GGPS1, GGT1, GGT3P, GGT5, GGT6, GGT7, GID4, GID8, GK, GK2, GK3, GLA, GLB1, GLB1L, GLB1L2, GLB1L3, GLCE, GLDC, GLIPR1, GLO1, GLP1R, GLRX, GLRX5, GLS, GLS2, GLUD1, GLUD2, GLUL, GLYAT, GLYATL1, GLYATL2, GLYATL3, GLYCTK, GM2A, GMPR, GMPR2, GMPS, GNA11, GNA14, GNA15, GNAI1, GNAI2, GNAQ, GNAS, GNB1, GNB2, GNB3, GNB4, GNB5, GNG10, GNG11, GNG12, GNG13, GNG2, GNG3, GNG4, GNG5, GNG7, GNG8, GNGT1, GNGT2, GNMT, GNPAT, GNPDA1, GNPDA2, GNS, GOT1, GOT2, GPAM, GPAT2, GPAT3, GPAT4, GPC1, GPC2, GPC3, GPC4, GPC5, GPC6, GPCPD1, GPD1, GPD1L, GPD2, GPHN, GPI, GPIHBP1, GPS2, GPT, GPT2, GPX1, GPX2, GPX4, GRHL1, GRHPR, GSR, GSS, GSTA1, GSTA2, GSTA3, GSTA4, GSTA5, GSTK1, GSTM1, GSTM2, GSTM3, GSTM4, GSTM5, GSTO1, GSTO2, GSTP1, GSTT1, GSTT2, GSTT2B, GSTZ1, GUK1, GUSB, GYG1, GYG2, GYS1, GYS2, HAAO, HACD1, HACD2, HACD3, HACD4, HACL1, HADH, HADHA, HADHB, HAGH, HAL, HAO1, HAO2, HAS1, HAS2, HAS3, HCCS, HDAC3, HDC, HELZ2, HEMK2, HEXA, HEXB, HGD, HIBADH, HIBCH, HIGD1A, HIGD1C, HIGD2A, HILPDA, HK1, HK2, HK3, HKDC1, HLCS, HMBS, HMGCL, HMGCLL1, HMGCR, HMGCS1, HMGCS2, HMMR, HMOX1, HMOX2, HNMT, HOGA1, HPD, HPDL, HPGD, HPGDS, HPRT1, HPSE, HPSE2, HS2ST1, HS3ST1, HS3ST2, HS3ST3A1, HS3ST3B1, HS3ST4, HS3ST5, HS3ST6, HS6ST1, HS6ST2, HS6ST3, HSCB, HSD11B1, HSD11B2, HSD17B1, HSD17B10, HSD17B11, HSD17B12, HSD17B13, HSD17B14, HSD17B2, HSD17B3, HSD17B4, HSD17B7, HSD17B8, HSD3B1, HSD3B2, HSD3B7, HSP90AA1, HSP90AB1, HSPA9, HSPG2, HTD2, HYAL1, HYAL2, HYAL3, HYAL4, HYKK, IARS1, IDH1, IDH2, IDH3A, IDH3B, IDH3G, IDI1, IDI2, IDO1, IDO2, IDS, IDUA, IL4I1, IMPA1, IMPA2, IMPDH1, IMPDH2, INMT, INPP1, INPP4A, INPP4B, INPP5A, INPP5B, INPP5D, INPP5E, INPP5F, INPP5J, INPP5K, INPPL1, INS, INSIG1, INSIG2, IP6K1, IP6K2, IP6K3, IPMK, IPPK, IQGAP1, ISCA1, ISCA2, ISCU, ISYNA1, ITPA, ITPK1, ITPKA, ITPKB, ITPKC, ITPR1, ITPR2, ITPR3, IVD, IYD, J01866, KARS1, KCNB1, KCNC2, KCNG2, KCNJ11, KCNS3, KDSR, KERA, KGD4, KHK, KMO, KPNB1, KYAT1, KYAT3, KYNU, L2HGDH, LALBA, LARS1, LBR, LCLAT1, LDHA, LDHAL6A, LDHAL6B, LDHB, LDHC, LDLR, LDLRAP1, LETM1, LGMN, LHB, LHPP, LIPE, LIPH, LIPI, LMBRD1, LPCAT1, LPCAT2, LPCAT3, LPCAT4, LPGAT1, LPIN1, LPIN2, LPIN3, LPL, LRAT, LRP1, LRP10, LRP12, LRP2, LRP8, LSS, LTA4H, LTC4S, LUM, LYPLA1, LYRM2, LYRM4, LYRM7, LYVE1, M11167, M6PR, MAEA, MAN2B1, MAN2B2, MAN2C1, MANBA, MAOA, MAOB, MAPDA, MAPKAPK2, MARCKS, MARS1, MAT1A, MAT2A, MAT2B, MBOAT1, MBOAT2, MBOAT7, MBTPS1, MBTPS2, MCAT, MCCC1, MCCC2, MCEE, MDH1, MDH2, ME1, ME2, ME3, MECR, MED1, MED10, MED11, MED12, MED13, MED13L, MED14, MED15, MED16, MED17, MED18, MED19, MED20, MED21, MED22, MED23, MED24, MED25, MED26, MED27, MED28, MED29, MED30, MED31, MED4, MED6, MED7, MED8, MED9, MFSD2A, MFSD2B, MGLL, MGST1, MGST2, MGST3, MID1IP1, MIGA1, MIGA2, MINPP1, MIOX, MKLN1, MLX, MLXIPL, MLYCD, MMAA, MMAB, MMACHC, MMADHC, MMS19, MMUT, MOCOS, MOCS1, MOCS2, MOCS3, MOGAT1, MOGAT2, MOGAT3, MORC2, MPC1, MPC1L, MPC2, MPST, MRI1, MSMO1, MT-CO1, MT-CO2, MT-CYB, MT-ND4, MTAP, MTARC1, MTARC2, MTF1, MTHFD1, MTHFD1L, MTHFD2, MTHFD2L, MTHFR, MTHFS, MTM1, MTMR1, MTMR10, MTMR12, MTMR14, MTMR2, MTMR3, MTMR4, MTMR6, MTMR7, MTMR8, MTMR9, MTR, MTRR, MVD, MVK, NAALAD2, NADK, NADK2, NADSYN1, NAGLU, NAGS, NAMPT, NAPRT, NAT1, NAT2, NAXD, NAXE, NCAN, NCOA1, NCOA2, NCOA3, NCOA6, NCOR1, NCOR2, ND1, ND2, ND3, ND4, ND5, ND6, NDC1, NDOR1, NDST1, NDST2, NDST3, NDST4, NDUFA1, NDUFA10, NDUFA11, NDUFA12, NDUFA13, NDUFA2, NDUFA3, NDUFA5, NDUFA6, NDUFA7, NDUFA8, NDUFA9, NDUFAB1, NDUFAF1, NDUFAF2, NDUFAF3, NDUFAF4, NDUFAF5, NDUFAF6, NDUFAF7, NDUFAF8, NDUFB1, NDUFB10, NDUFB11, NDUFB2, NDUFB3, NDUFB4, NDUFB5, NDUFB6, NDUFB7, NDUFB8, NDUFB9, NDUFC1, NDUFC2, NDUFS1, NDUFS2, NDUFS3, NDUFS4, NDUFS5, NDUFS6, NDUFS7, NDUFS8, NDUFV1, NDUFV2, NDUFV3, NEK1, NEU1, NEU2, NEU3, NEU4, NFS1, NFYA, NFYB, NFYC, NHLRC1, NME1, NME2, NME3, NME4, NME6, NMNAT1, NMNAT2, NMNAT3, NMRAL1, NMRK1, NMRK2, NMT1, NMT2, NNMT, NNT, NOS3, NOSIP, NOSTRIN, NPAS2, NQO1, NQO2, NR1D1, NR1H2, NR1H3, NR1H4, NRF1, NSDHL, NT5C, NT5C1A, NT5C1B, NT5C2, NT5C3A, NT5E, NT5M, NUBP1, NUBP2, NUBPL, NUDT1, NUDT10, NUDT11, NUDT12, NUDT13, NUDT15, NUDT16, NUDT18, NUDT19, NUDT3, NUDT4, NUDT5, NUDT7, NUDT8, NUDT9, NUP107, NUP133, NUP153, NUP155, NUP160, NUP188, NUP205, NUP210, NUP214, NUP35, NUP37, NUP42, NUP43, NUP50, NUP54, NUP58, NUP62, NUP85, NUP88, NUP93, NUP98, OAT, OAZ1, OAZ2, OAZ3, OCA2, OCRL, ODC1, OGDH, OGN, OLAH, OMD, OPLAH, ORMDL1, ORMDL2, ORMDL3, OSBP, OSBPL10, OSBPL1A, OSBPL2, OSBPL3, OSBPL5, OSBPL6, OSBPL7, OSBPL8, OSBPL9, OTC, OXA1L, OXCT1, OXCT2, PAH, PAICS, PANK1, PANK2, PANK3, PANK4, PAOX, PAPSS1, PAPSS2, PARP10, PARP14, PARP16, PARP4, PARP6, PARP8, PARP9, PC, PCBD1, PCCA, PCCB, PCK1, PCK2, PCTP, PCYT1A, PCYT1B, PCYT2, PDHA1, PDHA2, PDHB, PDHX, PDK1, PDK2, PDK3, PDK4, PDP1, PDP2, PDPR, PDSS1, PDSS2, PDXK, PDZD11, PECR, PEMT, PET100, PET117, PEX11A, PFAS, PFKFB1, PFKFB2, PFKFB3, PFKFB4, PFKL, PFKM, PFKP, PGAM1, PGAM2, PGAM5, PGD, PGK1, PGK2, PGLS, PGM1, PGM2, PGM2L1, PGP, PGS1, PHGDH, PHKA1, PHKA2, PHKB, PHKG1, PHKG2, PHOSPHO1, PHYH, PHYKPL, PI4K2A, PI4K2B, PI4KA, PI4KB, PIAS4, PIK3C2A, PIK3C2B, PIK3C2G, PIK3C3, PIK3CA, PIK3CB, PIK3CD, PIK3CG, PIK3R1, PIK3R2, PIK3R3, PIK3R4, PIK3R5, PIK3R6, PIKFYVE, PIP4K2A, PIP4K2B, PIP4K2C, PIP4P1, PIP5K1A, PIP5K1B, PIP5K1C, PIPOX, PISD, PITPNB, PITPNM1, PITPNM2, PITPNM3, PKLR, PKM, PLA1A, PLA2G10, PLA2G12A, PLA2G15, PLA2G1B, PLA2G2A, PLA2G2D, PLA2G2E, PLA2G2F, PLA2G3, PLA2G4A, PLA2G4B, PLA2G4C, PLA2G4D, PLA2G4E, PLA2G4F, PLA2G5, PLA2G6, PLA2R1, PLAAT1, PLAAT2, PLAAT3, PLAAT4, PLAAT5, PLB1, PLBD1, PLCB1, PLCB2, PLCB3, PLCB4, PLCD1, PLCD3, PLCD4, PLCE1, PLCG1, PLCG2, PLCH1, PLCH2, PLCZ1, PLD1, PLD2, PLD3, PLD4, PLD6, PLEKHA1, PLEKHA2, PLEKHA3, PLEKHA4, PLEKHA5, PLEKHA6, PLEKHA8, PLIN1, PLIN2, PLIN3, PLPP1, PLPP2, PLPP3, PLPP6, PM20D1, PMVK, PNKD, PNLIP, PNMT, PNP, PNPLA2, PNPLA3, PNPLA4, PNPLA5, PNPLA6, PNPLA7, PNPLA8, PNPO, PODXL2, POLD1, POM121, POM121C, POMC, PON1, PON2, PON3, POR, PPA1, PPA2, PPARA, PPARD, PPARG, PPARGC1A, PPARGC1B, PPAT, PPCDC, PPCS, PPIP5K1, PPIP5K2, PPM1K, PPM1L, PPOX, PPP1CA, PPP1CB, PPP1CC, PPP1R3C, PPP2CA, PPP2CB, PPP2R1A, PPP2R1B, PPP2R5D, PPT1, PPT2, PRELP, PRKAA2, PRKAB2, PRKACA, PRKACB, PRKACG, PRKAG2, PRKAR1A, PRKAR1B, PRKAR2A, PRKAR2B, PRKCA, PRKD1, PRKD2, PRKD3, PRKG2, PRODH, PRODH2, PRPS1, PRPS1L1, PRPS2, PRSS1, PRSS3, PRXL2B, PSAP, PSAT1, PSMA1, PSMA2, PSMA3, PSMA4, PSMA5, PSMA6, PSMA7, PSMB1, PSMB2, PSMB3, PSMB4, PSMB5, PSMB6, PSMB7, PSMC1, PSMC2, PSMC3, PSMC4, PSMC5, PSMC6, PSMD1, PSMD11, PSMD12, PSMD13, PSMD14, PSMD2, PSMD3, PSMD6, PSMD7, PSMD8, PSPH, PSTK, PTDSS1, PTDSS2, PTEN, PTGDS, PTGES, PTGES2, PTGES3, PTGIS, PTGR1, PTGR2, PTGS1, PTGS2, PTPMT1, PTPN13, PTS, PUDP, PXMP2, PXYLP1, PYCR1, PYCR2, PYCR3, PYGB, PYGL, PYGM, PYURF, QARS1, QDPR, QPRT, RAB14, RAB4A, RAB5A, RAB5IF, RAE1, RAN, RANBP2, RANBP9, RAP1A, RAPGEF3, RAPGEF4, RARS1, RBKS, RBP1, RBP2, RBP4, RDH11, RETSAT, RFK, RGL1, RHCE, RHD, RIDA, RIMKLA, RIMKLB, RMND5A, RMND5B, RNLS, RORA, RPE, RPEL1, RPIA, RPL10, RPL10A, RPL10L, RPL11, RPL12, RPL13, RPL13A, RPL14, RPL15, RPL17, RPL18, RPL18A, RPL19, RPL21, RPL22, RPL22L1, RPL23, RPL23A, RPL24, RPL26, RPL26L1, RPL27, RPL27A, RPL28, RPL29, RPL3, RPL30, RPL31, RPL32, RPL34, RPL35, RPL35A, RPL36, RPL36A, RPL36AL, RPL37, RPL37A, RPL38, RPL39, RPL39L, RPL3L, RPL4, RPL41, RPL5, RPL6, RPL7, RPL7A, RPL8, RPL9, RPLP0, RPLP1, RPLP2, RPS10, RPS11, RPS12, RPS13, RPS14, RPS15, RPS15A, RPS16, RPS17, RPS18, RPS19, RPS2, RPS20, RPS21, RPS23, RPS24, RPS25, RPS26, RPS27, RPS27A, RPS27L, RPS28, RPS29, RPS3, RPS3A, RPS4X, RPS4Y1, RPS4Y2, RPS5, RPS6, RPS7, RPS8, RPS9, RPSA, RRM1, RRM2, RRM2B, RTEL1, RUFY1, RXRA, RXRB, SACM1L, SAMD8, SAMHD1, SAR1B, SARDH, SARS1, SAT1, SBF1, SBF2, SC5D, SCAP, SCD, SCD5, SCLY, SCO1, SCO2, SCP2, SDC1, SDC2, SDC3, SDC4, SDHA, SDHAF1, SDHAF2, SDHAF3, SDHAF4, SDHB, SDHC, SDHD, SDS, SDSL, SEC13, SEC23A, SEC24A, SEC24B, SEC24C, SEC24D, SECISBP2, SEH1L, SELENOI, SEM1, SEPHS2, SEPSECS, SERINC1, SERINC2, SERINC3, SERINC4, SERINC5, SERPINA6, SFXN4, SGMS1, SGMS2, SGPL1, SGPP1, SGPP2, SGSH, SHMT1, SHMT2, SHPK, SIN3A, SIN3B, SIRT3, SIRT4, SIRT5, SLC10A1, SLC10A2, SLC17A5, SLC19A1, SLC19A2, SLC19A3, SLC22A13, SLC22A4, SLC22A5, SLC23A1, SLC23A2, SLC25A10, SLC25A11, SLC25A12, SLC25A13, SLC25A14, SLC25A15, SLC25A16, SLC25A17, SLC25A18, SLC25A19, SLC25A2, SLC25A20, SLC25A21, SLC25A22, SLC25A27, SLC25A28, SLC25A32, SLC25A37, SLC25A4, SLC25A42, SLC25A44, SLC25A51, SLC26A1, SLC26A11, SLC26A2, SLC27A1, SLC27A2, SLC27A3, SLC27A5, SLC2A1, SLC2A2, SLC2A3, SLC35B2, SLC35B3, SLC35D1, SLC35D2, SLC36A4, SLC37A1, SLC37A2, SLC37A4, SLC3A2, SLC44A1, SLC44A2, SLC44A3, SLC44A4, SLC44A5, SLC45A2, SLC46A1, SLC51A, SLC51B, SLC52A1, SLC52A2, SLC52A3, SLC5A5, SLC5A6, SLC5A8, SLC6A11, SLC6A12, SLC6A7, SLC6A8, SLC7A5, SLC9A1, SLCO1A2, SLCO1B1, SLCO1B3, SLCO2B1, SMARCD3, SMIM20, SMOX, SMPD1, SMPD2, SMPD3, SMPD4, SMS, SNAP25, SORD, SP1, SPAM1, SPHK1, SPHK2, SPNS2, SPR, SPTLC1, SPTLC2, SPTLC3, SPTSSA, SPTSSB, SQLE, SQOR, SRD5A1, SRD5A2, SRD5A3, SREBF1, SREBF2, SRM, SRR, ST3GAL1, ST3GAL2, ST3GAL3, ST3GAL4, ST3GAL5, ST3GAL6, ST6GALNAC5, ST6GALNAC6, ST8SIA5, STAB2, STAR, STARD10, STARD3, STARD3NL, STARD4, STARD5, STARD6, STARD7, STK11, STS, STX1A, STXBP1, SUCLA2, SUCLG1, SUCLG2, SULT1A1, SULT1A2, SULT1A3, SULT1A4, SULT1B1, SULT1C2, SULT1C4, SULT1E1, SULT2A1, SULT2B1, SULT4A1, SULT6B1, SUMF1, SUMF2, SUMO2, SUOX, SURF1, SYNJ1, SYNJ2, SYT5, TACO1, TAFAZZIN, TALDO1, TAT, TBL1X, TBL1XR1, TBXAS1, TCN1, TCN2, TDO2, TECR, TECRL, TGS1, TH, THEM4, THEM5, THRAP3, THRSP, THTPA, TIAM2, TIMM21, TIMMDC1, TIPE1, TIPE2, TIPE3, TK1, TK2, TKFC, TKT, TM7SF2, TMEM126A, TMEM126B, TMEM177, TMEM186, TMEM223, TMEM86B, TMLHE, TNFAIP8, TNFRSF21, TP53, TPH1, TPH2, TPI1, TPK1, TPMT, TPO, TPR, TPST1, TPST2, TPTE, TPTE2, TRAP1, TRIB3, TRMT112, TSHB, TSPO, TSPOAP1, TST, TSTD1, TTC19, TTPA, TTR, TXN, TXN2, TXNDC11, TXNRD1, TYMP, TYMS, TYR, TYRP1, UBA52, UBB, UBC, UBE2I, UBIAD1, UCK1, UCK2, UCKL1, UCP1, UCP2, UCP3, UGCG, UGDH, UGP2, UGT1A1, UGT1A10, UGT1A3, UGT1A4, UGT1A5, UGT1A6, UGT1A7, UGT1A8, UGT1A9, UGT2A1, UGT2A2, UGT2A3, UGT2B10, UGT2B11, UGT2B15, UGT2B17, UGT2B28, UGT2B4, UGT2B7, UGT3A1, UGT3A2, UGT8, UMPS, UPB1, UPP1, UPP2, UQCC1, UQCC2, UQCC3, UQCC5, UQCC6, UQCR10, UQCR11, UQCRB, UQCRC1, UQCRC2, UQCRFS1, UQCRH, UQCRHL, UQCRQ, UROC1, UROD, UROS, UST, UXS1, V00589, VAC14, VAMP2, VAPA, VAPB, VCAN, VDAC1, VDR, VKORC1, VKORC1L1, VNN1, VNN2, WASL, WDR26, X03205, XDH, XYLB, XYLT1, XYLT2, ZDHHC21
Clostridium perfringens genes: GUSB